conserved hypothetical protein (PA2785)

Organism: Pseudomonas aeruginosa PAO1
Location: Unknown
Specific function: DNA binding, sequence-specific DNA binding

Gene Ontology
Function: DNA binding; sequence-specific DNA binding